gnrhr4 (ZFIN:ZDB-GENE-050419-76)
Organism: Danio rerio
Type: Gene Ontology causal activity model

Annotated activities:
- gnrhr4 has gonadotropin-releasing hormone receptor activity [PMID 21669817]
- gnrhr4 acts causally upstream of or within G protein-coupled receptor signaling pathway [PMID 21669817]